# Aldh2
Organism: Mus musculus
Protein name: Aldehyde dehydrogenase, mitochondrial

Ligands in cell-cell communication lists:
- Hspd1 (60 kDa heat shock protein, mitochondrial): listed by Ding 2016